One subsystem of OptFlux repository model iJK849, a genome-scale metabolic model of an organism that the file does not name: 4 reactions.

1. RUBISCO_O2
   rubp + O2 → 2 H+ + gly3p + pglyct  (compartment p)

2. hydroxypyruvate reductase
   glyt + Nicotinamide adenine dinucleotide phosphate ⇌ hpyr + Nicotinamide adenine dinucleotide phosphate - reduced + H+  (mitochondrion)

3. glycerate kinase
   ATP C10H12N5O13P3 + glyt ⇌ gly3p + ADP C10H12N5O10P2  (mitochondrion)

4. GOX1
   glyct + O2 → glyx + h2o2  (compartment x)

Subsystem: photorespiration